MNXR180787: phospholipid: diacylglycerol acyltransferase (18:1(9Z))

Reaction: 1,2-Diacyl-sn-glycerol (1-hexadecanoyl,2-(11Z)-octadecenoyl, 16:0/18:1(11Z)) (MNXM145578) + 1-octadecanoyl,2-(9Z)-octadecenoyl-sn-glycerol 3-phosphate (MNXM145678) = Triacylglycerol (16:0/18:1(11Z)/18:1(9Z)) (MNXM728648) + 1-octadecanoyl-sn-glycero-3-phosphate (MNXM734212)
Not balanced or not checked.
Compounds:
- 1,2-Diacyl-sn-glycerol (1-hexadecanoyl,2-(11Z)-octadecenoyl, 16:0/18:1(11Z)) (MNXM145578; biggM:12dgr16018111Z)
- 1-octadecanoyl,2-(9Z)-octadecenoyl-sn-glycerol 3-phosphate (MNXM145678; biggM:pa1801819Z)
- Triacylglycerol (16:0/18:1(11Z)/18:1(9Z)) (MNXM728648; seedM:cpd30566)
- 1-octadecanoyl-sn-glycero-3-phosphate (MNXM734212; chebi:74565), C21H41O7P, charge -2, SMILES CCCCCCCCCCCCCCCCCC(=O)OC[C@@H](O)COP(=O)([O-])[O-]

The same reaction in each source database:
- ModelSEED rxn35027 (phospholipid: diacylglycerol acyltransferase (18:1(9Z)); R_PLDAGAT16018111Z1819Z2): 1,2-Diacyl-sn-glycerol (1-hexadecanoyl,2-(11Z)-octadecenoyl, 16:0/18:1(11Z)) + 1-octadecanoyl,2-(9Z)-octadecenoyl-sn-glycerol 3-phosphate = 1-octadecanoyl-sn-glycerol 3-phosphate + Triacylglycerol (16:0/18:1(11Z)/18:1(9Z))
